ENG: pathway-derived functional interactions
Reactome functional interaction network. Organism: Homo sapiens.

- ENG acts on [activation, same complex, shared input] PPP1CA.
- ENG inhibits (-) [inhibition, same complex, shared input] CAV1.
- ENG inhibits (-) [inhibition] MAPK1, MAPK3.
- ENG inhibits (-) and is acted on by [activation, inhibition, same complex, same reaction, shared input] TGFB1.
- ENG is acted on by [activation] SMAD7.
- ENG is acted on by [expression control] ETS1, NFKB1, TFAP2A.
- ENG is functionally linked, without direction, to [activation, inhibition] SMAD1, SMAD5, SMAD9.
- ENG is functionally linked, without direction, to [same complex, same reaction, shared input] ACVRL1, TGFBR1, TGFBR2.
- ENG is functionally linked, without direction, to [same complex, shared input] ACVR2A, ACVR2B, ARRB2, BMPR2, CSNK2B, GDF2, INHBA, TGFB3.
- ENG is functionally linked, without direction, to [shared input] FKBP1A.